Fkrp mouse PMID:30150693
Organism: Mus musculus
Type: Gene Ontology causal activity model
Gene products: Fkrp

Activities:
1. activity of Fkrp [PMID 30150693]
   is causally upstream of or within protein O-linked glycosylation via mannose [PMID 30150693]
2. activity of Fkrp [PMID 30150693]
   is causally upstream of or within response to alcohol [PMID 30150693]
3. activity of Fkrp [PMID 30150693]
   is causally upstream of or within neuromuscular process [PMID 30150693]
4. activity of Fkrp [PMID 30150693]
   is causally upstream of or within heart development [PMID 30150693]
5. activity of Fkrp [PMID 30150693]
   is causally upstream of or within connective tissue replacement [PMID 30150693]
6. activity of Fkrp [PMID 30150693]
   is causally upstream of or within respiratory system process [PMID 30150693]